Reaction: 6-phospho-beta-D-glucosyl-(1->4)-beta-D-glucose + ADP = H(+) + ATP + D-cellobiose
Mass and charge balanced.
Compounds:
- 6-phospho-beta-D-glucosyl-(1->4)-beta-D-glucose (MNXM1107797; chebi:2233), C12H23O14P, charge 0, SMILES O=P(O)(O)OC[C@H]1O[C@@H](O[C@H]2[C@H](O)[C@@H](O)[C@H](O)O[C@@H]2CO)[C@H](O)[C@@H](O)[C@@H]1O
- ADP (MNXM40333; chebi:456216), C10H12N5O10P2, charge -3, SMILES NC1=NC=NC2=C1N=CN2[C@@H]1O[C@H](COP(=O)([O-])OP(=O)([O-])[O-])[C@@H](O)[C@H]1O
- H(+) (MNXM1; mnx:PROTON), H, charge 1, SMILES [H+]
- ATP (MNXM3; chebi:30616), C10H12N5O13P3, charge -4, SMILES NC1=NC=NC2=C1N=CN2[C@@H]1O[C@H](COP(=O)([O-])OP(=O)([O-])OP(=O)([O-])[O-])[C@@H](O)[C@H]1O
- D-cellobiose (MNXM726888; chebi:17057), C12H22O11, charge 0, SMILES OC[C@H]1O[C@@H](O[C@H]2[C@H](O)[C@@H](O)C(O)O[C@@H]2CO)[C@H](O)[C@@H](O)[C@@H]1O

The same reaction in each source database:
- KEGG: ATP + Cellobiose <=> ADP + 6-Phospho-beta-D-glucosyl-(1,4)-D-glucose
- Rhea: D-cellobiose + ATP = 6-phospho-beta-D-glucosyl-(1->4)-D-glucose + ADP + H(+)
- ModelSEED: ATP + CELB = ADP + H+ + cellobiose 6-phoshate

Names: ATP:cellobiose 6-phosphotransferase; R01441; beta-glucoside kinase
EC numbers: 2.7.1.85 (beta-glucoside kinase)
Source identifiers: KEGG R01441, Rhea 21944, ModelSEED rxn01049
MetaNetX MNXR147300
